VIRMA (KIAA1429)
Signalling relations curated in SPIKE. Organism: Homo sapiens.

- Interacts with: YWHAZ [PMID 15161933]